Reaction catalysed:
- 5beta-cholestane-3alpha,7alpha,12alpha-triol + 6 reduced [adrenodoxin] + 3 O2 + 5 H(+) = (25R)-3alpha,7alpha,12alpha-trihydroxy-5beta-cholestan-26-oate + 6 oxidized [adrenodoxin] + 4 H2O
Rhea reactions: 5beta-cholestane-3alpha,7alpha,12alpha-triol + 6 reduced [adrenodoxin] + 3 O2 + 5 H(+) = (25R)-3alpha,7alpha,12alpha-trihydroxy-5beta-cholestan-26-oate + 6 oxidized [adrenodoxin] + 4 H2O (RHEA:34631)
Cofactors recorded on its proteins: heme (5)
Pathways recorded on its proteins:
- Hormone biosynthesis; cholecalciferol biosynthesis (4)
- Steroid metabolism; cholesterol degradation (4)
- Lipid metabolism; bile acid biosynthesis (4)

Swiss-Prot proteins (5 in 5 organisms):
- Homo sapiens (Human): CYP27A1 (Q02318)
- Mus musculus (Mouse): Cyp27a1 (Q9DBG1)
- Oryctolagus cuniculus (Rabbit): CYP27A1 (P17177)
- Pseudonocardia autotrophica (Amycolata autotrophica) (Nocardia autotrophica): vdh (C4B644)
- Rattus norvegicus (Rat): Cyp27a1 (P17178)

This is EC 1.14.15.15, cholestanetriol 26-monooxygenase.
Other names: 5beta-cholestane-3alpha,7alpha,12alpha-triol 26-hydroxylase; 5beta-cholestane-3alpha,7alpha,12alpha-triol hydroxylase; cholestanetriol 26-hydroxylase; cholesterol 27-hydroxylase; cytochrome P450 27A1'; sterol 26-hydroxylase; sterol 27-hydroxylase; vitamin D3 25-hydroxylase
Class: Oxidoreductases (EC 1.-.-.-) > Acting on paired donors, with incorporation or reduction of molecular oxygen. The oxygen incorporated need not be derived from O2 (EC 1.14.-.-) > With reduced iron-sulfur protein as one donor, and incorporation of one atom of oxygen (EC 1.14.15.-)
Comments:
- Catalyzes the first three sterol side chain oxidations in bile acid biosynthesis via the neutral (classic) pathway.
- Can also act on cholesterol, cholest-5-en-3beta,7alpha-diol, 7alpha-hydroxycholest-4-en-3-one, and 5beta-cholestane-3alpha,7alpha-diol.
- The enzyme can also hydroxylate cholesterol at positions 24 and 25.
- The initial source of the electrons is NADPH, which transfers the electrons to the adrenodoxin via EC 1.18.1.6.
- Formerly EC 1.14.13.15.
